iJR904: Extracellular exchange
Organism: Escherichia coli str. K-12 substr. MG1655
143 reactions.

Boundary reactions, extracellular space, both ways: H2O; H+; CO2; Potassium; Fe2+; Sodium; Ammonium; Phosphate; Sulfate.
Boundary reactions, extracellular space, leaves the system: (S)-Propane-1,2-diol; 1,5-Diaminopentane; Meso-2,6-Diaminoheptanedioate; 2-Dehydro-3-deoxy-D-gluconate; 3-hydroxycinnamic acid; 3-(3-hydroxy-phenyl)propionate; 4-Aminobutanoate; Acetate; Acetoacetate; Acetaldehyde; N-Acetyl-D-glucosamine; N-Acetyl-D-mannosamine; Hexadecanoate (n-C16:0); N-Acetylneuraminate; Adenine; L-Histidine; Adenosine; 2-Oxoglutarate; Hypoxanthine; D-Alanine; L-Idonate; L-Alanine; Allantoin; AMP; L-Arabinose; L-Arginine; L-Asparagine; L-Aspartate; L-Isoleucine; Butyrate (n-C4:0); Cob(I)alamin; Choline; Indole; Citrate; L-Carnitine; Cytosine; Inosine; Cyanate; L-Cysteine; Cytidine; D-Lactate; Deoxyadenosine; Deoxycytidine; Deoxyguanosine; Dihydroxyacetone; Deoxyinosine; Dimethyl sulfide; L-Lactate; Dimethyl sulfoxide; Deoxyuridine; Ethanol; Lactose; Formate; L-Leucine; D-Fructose; L-Lysine; L-Fucose 1-phosphate; L-Fucose; Fumarate; L-Malate; D-Glucose 6-phosphate; D-Galactose; D-Galactarate; D-Galactonate; Galactitol; Maltose; D-Galacturonate; D-Glucosamine; Gamma-butyrobetaine; D-Gluconate; Maltohexaose; D-Glucarate; D-Glucuronate; Maltopentaose; L-Glutamine; L-Glutamate; Glycine; D-Glyceraldehyde; Glycine betaine; Maltotriose; Glycerol 3-phosphate; Glycerol; Glycolate; Guanosine; Guanine; Maltotetraose; D-Mannose 6-phosphate; D-Mannose; Melibiose; D-Methionine; L-Methionine; D-Mannitol; Nicotinate; Nicotinamide adenine dinucleotide; NMN; Nitrite; Nitrate; Octadecanoate (n-C18:0); Ornithine; L-Phenylalanine; (R)-Pantothenate; Phenylpropanoate; L-Proline; Putrescine; Pyruvate; D-Ribose; L-Rhamnose; D-Sorbitol; D-Serine; L-Serine; Spermidine; Succinate; Sucrose; L-tartrate; Taurine; Thiamin; L-Threonine; Thymidine; Trimethylamine; Trimethylamine N-oxide; Trehalose; L-Tryptophan; Thiosulfate; Tetradecanoate (n-C14:0); L-Tyrosine; Uracil; Urea; Uridine; L-Valine; Xanthine; Xanthosine; D-Xylose.
Boundary reactions, extracellular space, enters the system: D-Glucose; O2.